Participants:
- pentan-1-ol: CHEBI:44884; formula C5H12O, charge 0
- NAD(+) [NAD(1−)]: CHEBI:57540; formula C21H26N7O14P2, charge -1; SMILES NC(=O)c1ccc[n+]([C@@H]2O[C@H](COP(=O)([O-])OP(=O)([O-])OC[C@H]3O[C@@H](n4cnc5c(N)ncnc54)[C@H](O)[C@@H]3O)[C@@H](O)[C@H]2O)c1
- pentanal: CHEBI:84069; formula C5H10O, charge 0; SMILES CCCCC=O
- NADH [NADH(2−)]: CHEBI:57945; formula C21H27N7O14P2, charge -2; SMILES NC(=O)C1=CN([C@@H]2O[C@H](COP(=O)([O-])OP(=O)([O-])OC[C@H]3O[C@@H](n4cnc5c(N)ncnc54)[C@H](O)[C@@H]3O)[C@@H](O)[C@H]2O)C=CC1
- H(+) [hydron]: CHEBI:15378; formula H, charge 1; SMILES [H+]
Status: approved, chemically balanced.

Literature: PMID:3676282

These participants make up RHEA:88127: pentan-1-ol + NAD(+) = pentanal + NADH + H(+)
Cross-references: MetaCyc RXN-25641
Specific form of: a primary alcohol + NAD(+) = an aldehyde + NADH + H(+) (RHEA:10736)
